SynGO synapse annotation of Plppr4
Organism: Mus musculus
Type: Gene Ontology causal activity model
Rationale: Immuno staining of PRG-1 in synapses 21/11/2017 Pim - Literal: "...labeling exclusively at postsynaptic structures of asymmetric synapses of CA1 pyramidal cells and silver-enhanced immunogold signal of PRG-1 bordering the synaptic cleft (Figure 1D)." - Based on the known transmembrane topology of the protein, the "integral component of ... membrane" term was chose.. Experimental description: Mice were anesthetized (0.5% ketamine i.p.) and transcardially perfused with 4% PFA for IHC and DIG in situ. Brains were postfixed overnight in 4% PFA and further processed. Primary neurons or vibratome sections were blocked for 1 hr (5% normal goat serum and 0.1% Triton X-100) before overnight incubation with primary antibodies (see Supplemental Data). Sections were immunostained with Alexa-labeled secondary antibodies (Invi- trogen) or with biotinylated secondary antibodies (Vector Laboratories). antibody: PRG-1 (1:1500; custom-made antibody against aa 624-637, NP_808332) (this refseq protein accession matches uniprot sp|Q7TME0|PLPR4_MOUSE)
Gene products: Plppr4

Annotated activities:
1. activity of Plppr4 [cell fractionation, confocal microscopy, electron microscopy, immunodetection assay, qualitative western immunoblotting: PMID 19766573]
   occurs in: postsynaptic density membrane (part of glutamatergic synapse (part of hippocampal formation)) [PMID 19766573]